Organism: Homo sapiens
Source: miRTarBase
Content: experimentally tested microRNA to target interactions; genes are those of the organism named

Weak evidence from HITS-CLIP, PMID 19536157 (7):
ALDH5A1 IGDCC3 IGF2R SACK1F SH3PXD2A TRDN ZNF79

Weak evidence from HITS-CLIP, PMID 23313552 (5):
- ABHD2 (abhydrolase domain containing 2, acylglycerol lipase)
- KLHL26 (kelch like family member 26)
- NUP210 (nucleoporin 210)
- SFT2D2 (SFT2 domain containing 2)
- VAV3 (vav guanine nucleotide exchange factor 3)

Weak evidence from HITS-CLIP, PMID 23824327 (12):
- TLN1 (talin 1)
- PPL (periplakin)
- NR2E1 (nuclear receptor subfamily 2 group E member 1)
- MSRB2 (methionine sulfoxide reductase B2)
- CCDC93 (CCC complex scaffolding subunit CCDC93)
- RDH10 (retinol dehydrogenase 10)
- MLXIP (MLX interacting protein)
- FGFR1 (fibroblast growth factor receptor 1)
- GAPDHP44 (glyceraldehyde 3 phosphate dehydrogenase pseudogene 44)
- PTPRB (protein tyrosine phosphatase receptor type B)
- PYCARD (PYD and CARD domain containing)
- WWC2 (WW and C2 domain containing 2)

Weak evidence from HITS-CLIP, PMID 27418678 (1):
RASSF9

Weak evidence from HITS-CLIP, PMID 28735896 (1):
- ZBTB34 (zinc finger and BTB domain containing 34)

Weak evidence from PAR-CLIP, PMID 20371350 (5):
- B4GALT5 (beta-1,4-galactosyltransferase 5)
- ENTR1 (endosome associated trafficking regulator 1)
- FOXK1 (forkhead box K1)
- PLXNA4 (plexin A4)
- SESN3 (sestrin 3)

Weak evidence from PAR-CLIP, PMID 21572407 (3):
- BRAP (BRCA1 associated protein)
- CDK6 (cyclin dependent kinase 6)
- FKBP1A (FKBP prolyl isomerase 1A)

Weak evidence from PAR-CLIP, PMID 22012620 (6):
AHSA2P, HMBOX1, HOXA1, RAB18, SLC37A3, SOD2

Weak evidence from PAR-CLIP, PMID 22100165 (1):
RSF1

Weak evidence from PAR-CLIP, PMID 22291592 (3):
F2RL2 FKBP1C TMEM231

Weak evidence from PAR-CLIP, PMID 23446348 (4):
EFCAB5, TAL1, SLC24A4, NAA40

Weak evidence from PAR-CLIP, PMID 23592263 (8):
- ARID1A (AT-rich interaction domain 1A)
- SREK1IP1 (SREK1 interacting protein 1)
- RNASEH2B (ribonuclease H2 subunit B)
- ALDH9A1 (aldehyde dehydrogenase 9 family member A1)
- SMIM13 (small integral membrane protein 13)
- SUMF2 (sulfatase modifying factor 2)
- RAPGEF1 (Rap guanine nucleotide exchange factor 1)
- RAB7A (RAB7A, member RAS oncogene family)

Weak evidence from PAR-CLIP, PMID 26701625 (2):
NR6A1 YKT6

Weak evidence from PAR-CLIP, PMID 27292025 (4):
ADAR, INIP, ITPKB, PRPS1

microRNA: hsa-miR-561-5p
